PsiR regulon
Agrobacterium tumefaciens str. C58 (Cereon), RegPrecise 3

Biological process: Psicose utilization
Effector: Psicose
Regulator family: LacI
Regulator locus tag: Atu4743
Regulog: PsiR - Rhizobiales
Regulator type: Transcription factor
Size: 8 genes in 2 operons
Method: comparative genomics reconstruction; positions are relative to the first gene's start codon

Regulated operons:
Operon psiA-psiB-psiC-psiD-psiE-frcK-dpe
  Sites: TTGCACCATCGATTGTGCAG at -288 (score 6.4); TGGCAATATCGATTGTGCAT at -266 (score 5.8)
  psiA (Atu4744): Predicted psicose ABC transporter, substrate-binding protein
  psiB (Atu4745): Predicted psicose ABC transporter, ATP-binding protein
  psiC (Atu4746): Predicted psicose ABC transporter, inner membrane protein
  psiD (Atu4747): Predicted psicose ABC transporter, inner membrane protein
  psiE (Atu4748): Fructose:psicose-3-epimerase (EC 5.3.1.-)
  frcK (Atu4749): Fructokinase FrcK (EC 2.7.1.4)
  dpe (Atu4750): D-psicose 3-epimerase
Operon psiR
  Sites: ATGCACAATCGATATTGCCA at -116 (score 5.8); CTGCACAATCGATGGTGCAA at -94 (score 6.4)
  psiR (Atu4743): Predicted transcriptional regulator for psicose utilization, LacI family
